PPM1G (protein phosphatase, Mg2+/Mn2+ dependent, 1G)
Signalling relations curated in SPIKE. Organism: Homo sapiens.

Upstream: ATM regulates (effect not stated) PPM1G by phosphorylation [Matsuoka 2007, PMID 17525332]
Upstream: ATR regulates (effect not stated) PPM1G by phosphorylation. Stokes et al (Comb Lab) [Stokes 2007, PMID 18077418]
Interacts with: LRPAP1 (IP) [PMID 16169070]; MTNR1B (Y2H) [PMID 17145710]; TRAF6 (Y2H) [PMID 17145710]